Construction of regulatory network associated with genes up-regulated under WD
OsPhyB-Mediating Novel Regulatory Pathway for Drought Tolerance in Rice Root Identified by a Global RNA-Seq Transcriptome Analysis of Rice Genes in Response to Water Deficiencies. Yo-Han Yoo, et al. Front Plant Sci. 2017;8:580. PMC5405136, F7

Construction of regulatory network associated with genes up-regulated under WD. Using Rice Interaction Viewer and Cytoscape tools, we queried predicted protein–protein interaction network associated with functionally characterized genes, kinase, transcription factors, and transporters, and identified 10 functionally characterized genes (red lettering in large circle/nodes), 12 TFs (large brown circles/nodes), 4 kinases (large yellow circles/nodes), and 3 transporters (large sky-blue circles/nodes) in network. Furthermore, 32 elements (small circles) interact with upregulated genes under WD (large circles); 20 elements interacting with multiple upregulated genes are indicated by medium-sized nodes and thick lines. Detailed information about values in round brackets of nodes is presented in Table .
